Compound: 12-Oxo-9(Z)-dodecenoic acid
KEGG compound C16311

Properties:
* Formula: C12H20O3
* Exact mass: 212.1412
* Mol weight: 212.28

Reactions:
* 13(S)-HPOT <=> 12-Oxo-9(Z)-dodecenoic acid + 3-Hexenal (R07870)
* 12-Oxo-9(Z)-dodecenoic acid <=> Traumatin (R07872, EC 5.3.3.-)

Pathways:
* alpha-Linolenic acid metabolism (map00592)
* Biosynthesis of secondary metabolites (map01110)

Classification:
* Lipids > FA  Fatty acyls > FA01 Fatty Acids and Conjugates > FA0106 Oxo fatty acids

Cross-references:
* PubChem: 47205619
* LIPIDMAPS: LMFA01060167
* NIKKAJI: J670.143D
